Curated chemical-gene interactions, Comparative Toxicogenomics Database
Organism: Mus musculus

The compound results in increased expression of mRNA:
- Ccna1, Ccnb1, Ccnd1, Mir132, Mir195a, Mst1, Sav1 (PMID 34182078)
- Lats2, Mapk10, Mapk8, Mapk9, Mob1a, Stk4 (PMID 36642194)
- Cdkn1a, Rnf216, Trp53, Uba1y (PMID 18940246)
- Lats1 (PMID 31601345)
- Pgr (PMID 16504050)

The compound affects the expression of mRNA:
- Ccnc, Ccne1, Mapk10, Mapk8, Mapk9, Mob1a (PMID 34182078)
- Ampd3, Cobl, Tnfrsf22, Tsix (PMID 21636974)
- Cyp2e1 (PMID 8921505)

The compound results in decreased expression of mRNA:
- Acr, Ar, Ddx25, Hspa4l (PMID 18940246)
- Esr1, Esr2 (PMID 16504050)
- Lats2, Tafazzin (PMID 34182078)
- Gper1 (PMID 36642194)
- Yap1 (PMID 31601345)

The compound results in increased methylation of gene:
- Mest, Peg3, Snrpn (PMID 19887539)

The compound results in decreased expression of protein:
- Esr1, Gper1 (PMID 36642194)

The compound results in decreased methylation of gene:
- H19, Meg3 (PMID 19887539)

The compound affects the expression of protein:
- Cyp2e1 (PMID 8921505)

The compound results in increased phosphorylation of protein:
- Lats1 (PMID 34182078)

Interactions in context:
- [acephate co-treated with the compound] affects the expression of CYP1A1 protein (PMID 17686559)
- [fenarimol co-treated with the compound] affects the expression of CYP1A1 protein (PMID 17686559)
- [fenarimol co-treated with the compound co-treated with acephate] affects the expression of CYP1A1 protein (PMID 17686559)
- [fenarimol co-treated with the compound] affects the expression of CYP1A2 protein (PMID 17686559)
- [fenarimol co-treated with the compound co-treated with acephate] affects the expression of CYP1A2 protein (PMID 17686559)
- [acephate co-treated with the compound] affects the expression of CYP2B1 protein (PMID 17686559)
- [fenarimol co-treated with the compound] affects the expression of CYP2B1 protein (PMID 17686559)
- [fenarimol co-treated with the compound co-treated with acephate] affects the expression of CYP2B1 protein (PMID 17686559)
- [acephate co-treated with the compound] affects the expression of CYP2B2 protein (PMID 17686559)
- [fenarimol co-treated with the compound] affects the expression of CYP2B2 protein (PMID 17686559)
- [fenarimol co-treated with the compound co-treated with acephate] affects the expression of CYP2B2 protein (PMID 17686559)
- [acephate co-treated with the compound] affects the expression of CYP2E1 protein (PMID 17686559)
- [fenarimol co-treated with the compound] affects the expression of CYP2E1 protein (PMID 17686559)
- [fenarimol co-treated with the compound co-treated with acephate] affects the expression of CYP2E1 protein (PMID 17686559)
- [acephate co-treated with the compound] affects the expression of CYP3A2 protein (PMID 17686559)
- [fenarimol co-treated with the compound] affects the expression of CYP3A2 protein (PMID 17686559)
- [fenarimol co-treated with the compound co-treated with acephate] affects the expression of CYP3A2 protein (PMID 17686559)
- H19-ICR gene mutant form affects the susceptibility to the compound (PMID 29535025)
- H19-ICR gene mutant form affects the susceptibility to the compound metabolite (PMID 29535025)
- [H19-ICR gene mutant form affects the susceptibility to the compound] which results in decreased methylation of H19-ICR gene (PMID 29535025)
- NFE2L2 protein affects the susceptibility to the compound (PMID 35905821)
- the compound binds to and results in increased activity of NR1I2 protein (PMID 33049310)
- the compound binds to and results in increased activity of PPARG protein (PMID 33049310)
- the compound results in decreased expression of and results in increased phosphorylation of YAP1 protein (PMID 31601345, 34182078, 36642194)

Effects on cell and tissue processes:
- the compound results in decreased animal organ development, in Penis (PMID 34182078)
- the compound results in decreased animal organ development, in Testis (PMID 34182078)
- the compound affects developmental process, in Testis (PMID 34182078)
- the compound affects developmental process, in Penis (PMID 34182078)
- the compound affects estrogen metabolic process, in Serum (PMID 36642194)
- [the compound affects estrogen metabolic process] which results in decreased abundance of Estradiol, in Serum (PMID 36642194)
- 4-(4-fluorophenyl)-2-(4-hydroxyphenyl)-5-(4-pyridyl)imidazole inhibits the reaction [the compound results in decreased gap junction-mediated intercellular transport], in Sertoli Cells, Cell Line (PMID 35413382)
- the compound results in decreased gap junction-mediated intercellular transport, in Sertoli Cells, Cell Line (PMID 35413382)
- the compound results in decreased male gonad development, in Testis (PMID 34182078)
- the compound results in increased negative regulation of cellular metabolic process, in Sertoli Cells, Cell Line (PMID 35413382)
- the compound results in decreased ovarian follicle development, in Ovarian Follicle (PMID 36642194)
- [H19-ICR gene mutant form affects the susceptibility to the compound metabolite] which results in increased positive regulation of brood size (PMID 29535025)
- [H19-ICR gene mutant form affects the susceptibility to the compound] which results in increased positive regulation of multicellular organism growth, in Body Regions (PMID 29535025)
- the compound results in increased positive regulation of p38MAPK cascade, in Sertoli Cells, Cell Line (PMID 35413382)
- the compound affects regulation of DNA methylation, in Spermatogonia, Stem Cells (PMID 25853433)
- the compound affects regulation of DNA-templated transcription, in Spermatogonia, Stem Cells (PMID 25853433)

Compound: vinclozolin (MeSH C025643)
